15-hydroxy-5,8,11,13-eicosatetraenoic acid
Marthasterias glacialis, Comparative Toxicogenomics Database, MeSH C025984

Effects on cell and tissue processes:
- 15-hydroxy-5,8,11,13-eicosatetraenoic acid results in increased oocyte maturation, in Oocytes (PMID 6094288)
